Equation: methanophenazine + coenzyme B + coenzyme M = dihydromethanophenazine + coenzyme M-coenzyme B heterodisulfide
Participants:
- methanophenazine: CHEBI:29118; formula C37H50N2O, charge 0; SMILES CC(C)=CCC/C(C)=C/CC/C(C)=C/CC/C(C)=C/CCC(C)CCOc1ccc2nc3ccccc3nc2c1
- coenzyme B [coenzyme B(3−)]: CHEBI:58596; formula C11H19NO7PS, charge -3; SMILES C[C@@H](OP(=O)([O-])[O-])[C@H](NC(=O)CCCCCCS)C(=O)[O-]
- coenzyme M [coenzyme M(1−)]: CHEBI:58319; formula C2H5O3S2, charge -1; SMILES O=S(=O)([O-])CCS
- dihydromethanophenazine: CHEBI:50375; formula C37H52N2O, charge 0; SMILES CC(C)=CCC/C(C)=C/CC/C(C)=C/CC/C(C)=C/CCC(C)CCOc1ccc2c(c1)Nc1ccccc1N2
- coenzyme M-coenzyme B heterodisulfide [CoM-S-S-CoB(4−)]: CHEBI:58411; formula C13H22NO10PS3, charge -4; SMILES C[C@@H](OP(=O)([O-])[O-])[C@H](NC(=O)CCCCCCSSCCS(=O)(=O)[O-])C(=O)[O-]
Reaction SMILES (left to right): CC(C)=CCC/C(C)=C/CC/C(C)=C/CC/C(C)=C/CCC(C)CCOC1=CC2=N/C3=CC=CC=C3/N=C\2C=C1.C[C@@H](OP(=O)([O-])[O-])[C@H](NC(=O)CCCCCCS)C(=O)[O-].O=S(=O)([O-])CCS>>CC(C)=CCC/C(C)=C/CC/C(C)=C/CC/C(C)=C/CCC(C)CCOC1=CC2=C(C=C1)NC1=C(C=CC=C1)N2.C[C@@H](OP(=O)([O-])[O-])[C@H](NC(=O)CCCCCCSSCCS(=O)(=O)[O-])C(=O)[O-]
Status: approved, chemically balanced.

Enzymes curated in Swiss-Prot (8 proteins, 4 organisms):
- Methanosarcina mazei (strain ATCC BAA-159 / DSM 3647 / Goe1 / Go1 / JCM 11833 / OCM 88) (Methanosarcina frisia): hdrD (Q8PVW3; experimental; PMID:9555882); hdrE (Q8PVW4; experimental; PMID:9555882)
- Methanosarcina thermophila (strain ATCC 43570 / DSM 1825 / OCM 12 / VKM B-1830 / TM-1): hdrD (A0A0E3NEE1; experimental; PMID:11034998, PMID:9654152, PMID:9665708); hdrE (A0A0E3NFS5; experimental; PMID:11034998, PMID:9654152, PMID:9665708)
- Methanosarcina acetivorans (strain ATCC 35395 / DSM 2834 / JCM 12185 / C2A): hdrD (Q8TSV7; by similarity); hdrE (Q8TSV8; by similarity)
- Methanosarcina barkeri (strain Fusaro / DSM 804): hdrE (P96796; by similarity); hdrD (P96797; by similarity)

Literature: PMID:9555882, PMID:9665708, PMID:2121478, PMID:11034998

Enzyme classification: EC 1.8.98.1, dihydromethanophenazine:CoB--CoM heterodisulfide reductase
Gene Ontology function: GO:0051912 CoB--CoM heterodisulfide reductase activity
Cross-references: MetaCyc 1.8.98.1-RXN; KEGG R04540
Rhea entry RHEA:18085.
